N-(6-methylamino-3-nitrophenyl)-3-(3-indolyl)acrylamide
Homo sapiens, Comparative Toxicogenomics Database, MeSH C517552

N-(6-methylamino-3-nitrophenyl)-3-(3-indolyl)acrylamide results in decreased secretion of protein:
- IFNG, IL2 (PMID 16787663)

N-(6-methylamino-3-nitrophenyl)-3-(3-indolyl)acrylamide binds to protein:
- CD4 (PMID 16787663)
